# KDM8 (lysine demethylase 8 (putative))

Organism: Homo sapiens
Source: PhosphoSitePlus regulatory sites

Modified sites with a known effect (1):
- S361 phosphorylation: THLLHNTsQVDVENP | domain Cupin_8 | function: protein degradation | process: carcinogenesis, inhibited; cell growth, inhibited | PMID 35538499

Protein type: Cell cycle regulation; DEMETHYLASE; Demethylase; EC 1.14.11.27
UniProt: Q8N371
